TPP regulon
Sphingobium japonicum UT26S, RegPrecise 3

Biological process: Thiamine biosynthesis
Effector: Thiamine pyrophosphate
Regulator family: RF00059
Regulog: TPP - Sphingomonadales
Regulator type: RNA regulatory element
Size: 2 genes in 1 operons
Method: comparative genomics reconstruction; positions are relative to the first gene's start codon

Regulated operons:
- ELI_09805-thiC. Element: CGGGACATCCCCGGG... at -167 (score 56.5). Genes: ELI_09805 (SJA_C1-33690): hypothetical protein; thiC (SJA_C1-33680): Thiamin biosynthesis protein ThiC.
